iron metabolism in Escherichia coli IAI39
Subsystem of iECIAI39_1322, a genome-scale metabolic model of Escherichia coli IAI39. It holds 2 reactions and 1 gene.

- Iron [extracellular space] <=> Iron [periplasm]. Iron transporter, encoded by irp or irp.
- Iron [periplasm] <=> Iron [cytosol]. Iron transporter, encoded by irp or irp.